Thermodynamics of the reactions of nicotinamide-nucleotide adenylyltransferase (EC 2.7.7.1), NIST TECRDB

ATP + beta-Nicotinamide mononucleotide = NAD + pyrophosphate
  Kornberg A.; J. Biol. Chem.; 176 1475 (1948). Method: spectrophotometry. Buffer: glycylglycine (0.05 mol dm-3).
  - K' 0.4, T 311.15 K, pH 7.4, rating B